Caption: Pexidartinib mechanism of actiona. The proliferation and survival of cancer cells and macrophages are regulated by colony-stimulating factor-1 (CSF-1). Pexidartinib is a selective CSF-1R inhibitor that stimulates the auto-inhibited state of CSF-1R by interacting with the juxtamembrane region of CSF-1R, responsible for folding and inactivating the kinase domain, and prevents the binding of CSF-1 and ATP to the region. Without the binding of CSF-1 to the receptor, CSF1-R cannot undergo ligand-induced auto-phosphorylation. Thus, inhibiting the CSF-1/CSF-1R pathway, resulting in the inhibition of tumor cell proliferation and other cells populations such as macrophages. Pexidartinib has also been shown to inhibit cKIT, FMS-like tyrosine kinase 3 (FLT3), and platelet-derived growth factor receptor (PDGFR)-β, all receptor tyrosine kinases that regulate cellular processes such as cell proliferation and survival. This illustration was created with BioRender.com. aData from Plexxikon Inc.Abbreviations: PI3K, phosphatidylinositol 3-kinase; pAKT, phospho-protein kinase B.
Paper: Pexidartinib, a Novel Small Molecule CSF-1R Inhibitor in Use for Tenosynovial Giant Cell Tumor: A Systematic Review of Pre-Clinical and Clinical Development. Brooke Benner, et al. Drug Des Devel Ther. 2020;14:1693-1704. PMC7210448, F1
Pathway figure: Pexidartinib mechanism of actiona
